Ortholog: syntaxin 5
KEGG ortholog K08490
Symbol: STX5

Pathways
* SNARE interactions in vesicular transport (map04130)

Diseases
* Congenital disorders of glycosylation type II (H00119)

Functional classification
* KEGG Orthology (KO) > Brite Hierarchies > Protein families: genetic information processing > Membrane trafficking
* Membrane trafficking > SNARE > Syntaxin (Qa) > Stx-cisGolgi

Genes in model organisms
* Homo sapiens (human): STX5
* Mus musculus (house mouse): Stx5a
* Drosophila melanogaster (fruit fly): Syx5
* Caenorhabditis elegans (nematode): syx-5
* Saccharomyces cerevisiae (budding yeast): SED5
* Arabidopsis thaliana (thale cress): SYP32, SYP31
* Rattus norvegicus (rat): Stx5
* Danio rerio (zebrafish): stx5al, stx5a
* Schizosaccharomyces pombe (fission yeast): sed5
* Oryza sativa japonica (Japanese rice): 4323876

References
* Ravichandran V and Roche PA. Cloning and identification of human syntaxin 5 as a synaptobrevin/VAMP binding protein. J Mol Neurosci 8:159-61 (1997) PMID:9188044
